Target: ERI3
Organism: Homo sapiens
Identifier: O43414
Protein name: ERI1 exoribonuclease 3

Regulation collected from pathway and interaction resources:
- AR (Androgen receptor) regulates transcription of ERI3 [HTRIdb; PMID 20610535]
- TRIM28 (Transcription intermediary factor 1-beta) regulates transcription of ERI3 [PAZAR; PMID 17542650]
- Binding partners, no direction known: PRNP [HPRD, SPIKE; PMID 11571277, 16713569]; PRNP [HPRD, SPIKE; PMID 11571277, 16713569]

Intercellular roles and location: intracellular